Possible Homo sapiens genes, matched automatically to the figure's text: BMP6, BMP7, BMP5, GDF1, GDF2, BMP8B, GDF7, BMP1, BMP2, BMP10, BMP8A, BMPR2, GDF5, BMP15, GDF3, BMP4, GDF6, BMP3

Caption: Schematic diagram depicting the role of the hepcidin/ferroportin axis in systemic iron homeostasis and local iron homeostasis in PASMCs. (A) Systemic iron homeostasis. The liver produces hepcidin in response to stimulatory signals from iron and inflammation and to inhibitory signals from erythropoietic drive via the BMP signaling pathway to govern systemic iron homeostasis. Hepcidin binding induces ferroportin (FPN) degradation on duodenal enterocytes, iron-recycling macrophages, and hepatocytes to block iron (Fe) release into the bloodstream from dietary sources and body stores. (B and C) Proposed model by Lakhal-Littleton et al. () for local iron homeostasis in PASMCs (B) and how abnormalities in the PASMC hepcidin/ferroportin axis lead to PAH (C). (B) PASMCs produce hepcidin in response to BMP signals. Hepcidin has an autocrine effect to degrade ferroportin, block iron release, and maintain adequate intracellular iron levels. (C) Mutations in ferroportin that block hepcidin binding (Left) or mutations in BMP receptor type 2 (BMPR2) associated with PAH that block hepcidin production (Right) lead to unregulated ferroportin activity and intracellular iron deficiency in PASMCs, resulting in increased production of the vasoconstrictor ET-1.
Paper: Ironing out pulmonary arterial hypertension. Jodie L. Babitt. Proc Natl Acad Sci U S A. 2019 Jun 25;116(26):12604-12606. PMC6601273, Fig. 1
Pathway figure: Schematic diagram depicting the role of the hepcidin/ferroportin axis in systemic iron homeostasis and local iron homeostasis in PASMCs
